Pathway: peptidoglycan biosynthesis
Organism: Shigella sonnei (strain Ss046)

Class: Cell wall biogenesis

Member: Phospho-N-acetylmuramoyl-pentapeptide-transferase, gene mraY (SSON_0095), UniProt Q3Z5S2, EC 2.7.8.13
  UDP-N-acetyl-alpha-D-muramoyl-L-alanyl-gamma-D-glutamyl-meso-2,6-diaminopimeloyl-D-alanyl-D-alanine + di-trans,octa-cis-undecaprenyl phosphate = di-trans,octa-cis-undecaprenyl diphospho-N-acetyl-alpha-D-muramoyl-L-alanyl-D-glutamyl-meso-2,6-diaminopimeloyl-D-alanyl-D-alanine + UMP [RHEA:28386]
  Cofactors: Mg(2+)
  Location: Cell inner membrane; Multi-pass membrane protein
  Function: Catalyzes the initial step of the lipid cycle reactions in the biosynthesis of the cell wall peptidoglycan: transfers peptidoglycan precursor phospho-MurNAc-pentapeptide from UDP-MurNAc-pentapeptide onto the lipid carrier undecaprenyl phosphate, yielding undecaprenyl-pyrophosphoryl-MurNAc-pentapeptide, known as lipid I.
  Evidence for the pathway: by sequence model
Member: Biosynthetic peptidoglycan transglycosylase, gene mtgA (SSON_3356), UniProt Q3YX33, EC 2.4.99.28
  [GlcNAc-(1->4)-Mur2Ac(oyl-L-Ala-gamma-D-Glu-L-Lys-D-Ala-D-Ala)](n)-di-trans,octa-cis-undecaprenyl diphosphate + beta-D-GlcNAc-(1->4)-Mur2Ac(oyl-L-Ala-gamma-D-Glu-L-Lys-D-Ala-D-Ala)-di-trans,octa-cis-undecaprenyl diphosphate = [GlcNAc-(1->4)-Mur2Ac(oyl-L-Ala-gamma-D-Glu-L-Lys-D-Ala-D-Ala)](n+1)-di-trans,octa-cis-undecaprenyl diphosphate + di-trans,octa-cis-undecaprenyl diphosphate + H(+) [RHEA:23708]
  Location: Cell inner membrane; Single-pass membrane protein
  Function: Peptidoglycan polymerase that catalyzes glycan chain elongation from lipid-linked precursors.
  Evidence for the pathway: by sequence model
Member: UDP-N-acetylglucosamine 1-carboxyvinyltransferase, gene murA (SSON_3337), UniProt Q3YX52, EC 2.5.1.7
  phosphoenolpyruvate + UDP-N-acetyl-alpha-D-glucosamine = UDP-N-acetyl-3-O-(1-carboxyvinyl)-alpha-D-glucosamine + phosphate [RHEA:18681]
  Location: Cytoplasm
  Function: Cell wall formation. Adds enolpyruvyl to UDP-N-acetylglucosamine.
  Evidence for the pathway: by sequence model
Member: UDP-N-acetylenolpyruvoylglucosamine reductase, gene murB (SSON_4145), UniProt Q3YV08, EC 1.3.1.98
  UDP-N-acetyl-alpha-D-muramate + NADP(+) = UDP-N-acetyl-3-O-(1-carboxyvinyl)-alpha-D-glucosamine + NADPH + H(+) [RHEA:12248]
  Cofactors: FAD
  Location: Cytoplasm
  Function: Cell wall formation.
  Evidence for the pathway: by sequence model
Member: UDP-N-acetylmuramate--L-alanine ligase, gene murC (SSON_0099), UniProt Q3Z5R8, EC 6.3.2.8
  UDP-N-acetyl-alpha-D-muramate + L-alanine + ATP = UDP-N-acetyl-alpha-D-muramoyl-L-alanine + ADP + phosphate + H(+) [RHEA:23372]
  Location: Cytoplasm
  Function: Cell wall formation.
  Evidence for the pathway: by sequence model
Member: UDP-N-acetylmuramoylalanine--D-glutamate ligase, gene murD (SSON_0096), UniProt Q3Z5S1, EC 6.3.2.9
  UDP-N-acetyl-alpha-D-muramoyl-L-alanine + D-glutamate + ATP = UDP-N-acetyl-alpha-D-muramoyl-L-alanyl-D-glutamate + ADP + phosphate + H(+) [RHEA:16429]
  Location: Cytoplasm
  Function: Cell wall formation. Catalyzes the addition of glutamate to the nucleotide precursor UDP-N-acetylmuramoyl-L-alanine (UMA).
  Evidence for the pathway: by sequence model
Member: UDP-N-acetylglucosamine--N-acetylmuramyl-(pentapeptide) pyrophosphoryl-undecaprenol N-acetylglucosamine transferase, gene murG (SSON_0098), UniProt Q3Z5R9, EC 2.4.1.227
  di-trans,octa-cis-undecaprenyl diphospho-N-acetyl-alpha-D-muramoyl-L-alanyl-D-glutamyl-meso-2,6-diaminopimeloyl-D-alanyl-D-alanine + UDP-N-acetyl-alpha-D-glucosamine = di-trans,octa-cis-undecaprenyl diphospho-[N-acetyl-alpha-D-glucosaminyl-(1->4)]-N-acetyl-alpha-D-muramoyl-L-alanyl-D-glutamyl-meso-2,6-diaminopimeloyl-D-alanyl-D-alanine + UDP + H(+) [RHEA:31227]
  Location: Cell inner membrane; Peripheral membrane protein; Cytoplasmic side
  Function: Cell wall formation. Catalyzes the transfer of a GlcNAc subunit on undecaprenyl-pyrophosphoryl-MurNAc-pentapeptide (lipid intermediate I) to form undecaprenyl-pyrophosphoryl-MurNAc-(pentapeptide)GlcNAc (lipid intermediate II).
  Evidence for the pathway: by sequence model
